Pathway figure: Negative regulation of the autophagy pathway
Paper: Negative regulation of autophagy. C Liang. Cell Death Differ. ;17(12):1807-1815. PMC3131090, Figure 1
Text mining of the figure suggests these Homo sapiens genes: MTOR, ATG12, ULK1, ATG3

Caption: Negative regulation of the autophagy pathway. Schematic representation of the autophagy pathway and its negative regulation in mammalian cells. Autophagy proceeds through a series of steps including signal transduction, membrane nucleation, elongation, and completion of the autophagosome, autophagosome maturation by fusion with a lysosome, followed by degradation of autophagic cargoes, and recycling of the resulting molecules. Negative regulation occurs at each dynamic step. Autophagy induction is directly and tightly controlled by the ‘nutrient sensor’ mTOR, which senses and integrates signals from numerous sources including growth factors, amino acids, hypoxia, and energy levels. Under nutrient-rich conditions, mTOR associates with the ULK1 complex comprised of ULK1 (mammalian Atg1), mammalian Atg13 (mAtg13), and FIP200 (mammalian Atg17), and phophorylates ULK1 and mAtg13 to repress autophagy. On inactivation of mTOR by upstream signaling, it dissociates from the ULK1 complex, triggering the autophagy cascade. Autophagosome nucleation is confined to phosphatidylinositol-3phosphate (PtdIns(3)P)-containing vesicles and is driven by the Beclin1-associated PI3KC3 complex. The antiapoptotic Bcl-2 and its interactor, NAF-1, negatively regulate autophagy by sequestering Beclin1 from the complex, thereby restricting the production of PtdIns(3)-P. Similarly, the PtdIns(3)-P phosphatase, Jumpy, catalyzes the reverse reaction of PtdIns(3)-P hydrolysis to inhibit autophagy. Beclin1 can also be cleaved by caspases, which destroys its proautophagic activity. Two ubiquitin-like conjugation systems are involved in autophagosomal membrane expansion and completion: one is LC3–phosphatidylethanolamine (PE) conjugation and the other is Atg12–Atg5 conjugation. The interaction of LC3 with the E2-like enzyme, Atg3, is inhibited by FLIP, whereas Atg5 cleavage by calpain attenuates Atg5–Atg12 conjugation, resulting in apoptosis through the formation of a complex with Bcl-xL in the mitochondria. Autophagosome fusion with the lysosome signifies the maturation stage of autophagy, a step that is least understood but found to be suppressed by the Rubicon complex (Rubicon–UVRAG–Beclin1–PI3KC3–p150). Finally, the end products of proteolysis suppress autophagy by upregulating mTOR signaling, serving as a negative feedback loop
